A lipid-related gene of Danio rerio (LIPID MAPS Proteome Database).

Similarity: Belongs to the calycin superfamily. Fatty-acid binding protein (FABP) family.
GO function: lipid binding (IEA); transporter activity (IEA)
Domains: Calycin; Calycin-like; Cytosolic fatty-acid binding; Lipocalin/cytosolic fatty-acid binding domain

This is fabp7a, fatty acid binding protein 7, brain, a (Danio rerio).